SMCR8 (Homo sapiens): relations recorded in PhosphoSitePlus

SMCR8 has its phosphorylation controlled by TBK1 [PMID 27103069]; ULK1 [PMID 18669648, 19413330, 19690332, 20071362, 20363803, 21406692 and 10 more].